Target family: 0B. DAX-like receptors
Class: nuclear hormone receptor

Members:
1. DAX1: NR0B1 (nuclear receptor subfamily 0 group B member 1)
2. SHP: NR0B2 (nuclear receptor subfamily 0 group B member 2)